Ethanolamine degradation in Escherichia coli O45:K1 (strain S88 / ExPEC)

Class: Amine and polyamine degradation

Member: Ethanolamine ammonia-lyase small subunit, gene eutC (ECS88_2628), UniProt B7MHU1, EC 4.3.1.7
  ethanolamine = acetaldehyde + NH4(+) [RHEA:15313]
  Cofactors: adenosylcob(III)alamin
  Location: Bacterial microcompartment
  Evidence for the pathway: by sequence model
